Candidate Homo sapiens genes, from OCR of the figure and alias matching: EGFR, IGF1R, AXL, STAT3, MTOR, CDH1, IDO1

Caption: Schematic Diagram of the Ternary Mechanisms Underlying EGFR-TKI Resistance. Created with BioRender.com. T, J. (2025) https://BioRender.com/x736zja. Note: EGFR-TKI resistance can be broadly classified into three core mechanisms: (1) target mutations and activation of bypass signaling pathways; (2) enhanced EMT and enrichment of cancer stemness; and (3) remodeling of the immune microenvironment and immune evasion. These mechanisms collectively contribute to the decline in EGFR-TKI sensitivity and define a resistance ecosystem characterized by signal pathway reprogramming and spatial ecological remodeling
Paper: Atlas-Guided Nanocarrier Strategies Targeting Spatial NTRK2/MAPK Signaling in EGFR-TKI-Resistant Niches of Esophageal Squamous Cell Carcinoma. Xiusen Zhang, et al. Pharmaceutics. 2026 Feb;18(2). PMC12944126, F5
Pathway figure: Ternary Mechanisms Underlying EGFR-TKI Resistance
